Pathway figure: Ubiquitin-dependent and ubiquitin–independent selective autophagy
Paper: Mechanisms of selective autophagy in normal physiology and cancer. Joseph D. Mancias, et al. J Mol Biol. ;428(9 Pt A):1659-1680. PMC4846542, Figure 2
Automatic matches of the figure's words to Homo sapiens gene names (unchecked): RETREG1, UBD, CD300C

Caption: Ubiquitin-dependent and ubiquitin–independent selective autophagy. On the left, a prototypical selective autophagy receptor with an ubiquitin-binding domain (UBD) recognizes an ubiquitylated substrate (protein aggregate) and physically links the aggregate to the autophagosome via a LIR motif that binds to lipidated and autophagosome membrane associated ATG8 (LC3-II). On the right, FAM134B-mediated endoplasmic reticulum-phagy (ER-phagy), a ubiquitin-independent selective autophagy pathway is depicted. Here, FAM134B is an ER-membrane protein with a LIR motif that is recognized by autophagosome associated LC3-II in order to deliver predominantly cisternal ER to autophagosomes for degradation.
